Type: protein
Organism: Homo sapiens

Curated causal relations that act on it:
1. PRKCD (Protein kinase C delta type) up-regulates [this protein] by phosphorylation at Thr42 (ATVGDINtERPGMLD).
  Evidence (PMID 18194441; Homo sapiens): Acyl coenzyme a-binding protein (acbp) is phosphorylated following protein kinase c activation.

Regulated entity: DBI
Identifier: P07108
Protein name: Acyl-CoA-binding protein